Relations of Homo sapiens SIX3-AS1 in Comparative Toxicogenomics Database, through Pathway Commons
Gene-to-gene relations here were derived automatically, often by joining two papers through a shared chemical. They need not mean that one gene acts on the other.

SIX3-AS1 has its expression controlled by NOG [PMID 27188386].
SIX3-AS1 is affected by carbamazepine [PMID 25979313]; dorsomorphin [PMID 27188386]; phenylmercury acetate [PMID 26272509, 27188386]; trichostatin A [PMID 26272509, 27188386]; valproic acid [PMID 26272509, 27188386].